Text mining of the figure suggests these Homo sapiens genes: ATP2A1, ATP2A2, ATP2A3, ASPH, TRDN, TNNC1, TNNC2, TNNT1, TNNT2, TNNI1, ACTA1, ACTC1, ACTA2

Caption: Colors show up- (red) and downregulation (green) of molecules involved in muscle cell contraction.
Paper: Impaired Vascular Contractility and Aortic Wall Degeneration in Fibulin-4 Deficient Mice: Effect of Angiotensin II Type 1 (AT1) Receptor Blockade. Els Moltzer, et al. PLoS One. 2011;6(8):e23411. PMC3153486, F5
Pathway figure: Impaired Vascular Contractility and Aortic Wall Degeneration in Fibulin-4 Deficient Mice: Effect of Angiotensin II Type 1 (AT1) Receptor Blockade
